Reaction catalysed:
- (3S)-citramalate = acetate + pyruvate
Rhea reactions: (3S)-citramalate = acetate + pyruvate (RHEA:15545)

This is EC 4.1.3.22, citramalate lyase.
Other names: (3S)-citramalate pyruvate-lyase
Class: Lyases (EC 4.-.-.-) > Carbon-carbon lyases (EC 4.1.-.-) > Oxo-acid-lyases (EC 4.1.3.-)
Comments:
- Can be dissociated into components, two of which are identical with EC 2.8.3.11 and EC 4.1.3.25.
